Pathway: L-isoleucine biosynthesis
Organism: Methanoculleus marisnigri (strain ATCC 35101 / DSM 1498 / JR1)

Class: Amino-acid biosynthesis

Sub-pathway: 2-oxobutanoate from pyruvate
Step 1 of 3: Putative (R)-citramalate synthase CimA, gene cimA (Memar_1069), UniProt A3CUF2, EC 2.3.3.21
  pyruvate + acetyl-CoA + H2O = (3R)-citramalate + CoA + H(+) [RHEA:19045]
  Function: Catalyzes the condensation of pyruvate and acetyl-coenzyme A to form (R)-citramalate.
  Evidence for the pathway: by sequence model

Sub-pathway: L-isoleucine from 2-oxobutanoate
Step 2 of 4: Ketol-acid reductoisomerase (NADP(+)), gene ilvC (Memar_2172), UniProt A3CXJ5, EC 1.1.1.86
  (2R)-2,3-dihydroxy-3-methylbutanoate + NADP(+) = (2S)-2-acetolactate + NADPH + H(+) [RHEA:22068]
  (2R,3R)-2,3-dihydroxy-3-methylpentanoate + NADP(+) = (S)-2-ethyl-2-hydroxy-3-oxobutanoate + NADPH + H(+) [RHEA:13493]
  Cofactors: Mg(2+)
  Function: Involved in the biosynthesis of branched-chain amino acids (BCAA). Catalyzes an alkyl-migration followed by a ketol-acid reduction of (S)-2-acetolactate (S2AL) to yield (R)-2,3-dihydroxy-isovalerate. In the isomerase reaction, S2AL is rearranged via a Mg-dependent methyl migration to produce 3-hydroxy-3-methyl-2-ketobutyrate (HMKB). In the reductase reaction, this 2-ketoacid undergoes a metal-dependent reduction by NADPH to yield (R)-2,3-dihydroxy-isovalerate.
  Evidence for the pathway: by sequence model
Step 3 of 4: Dihydroxy-acid dehydratase, gene ilvD (Memar_0985), UniProt A3CU68, EC 4.2.1.9
  (2R)-2,3-dihydroxy-3-methylbutanoate => 3-methyl-2-oxobutanoate + H2O [RHEA:24809]
  (2R,3R)-2,3-dihydroxy-3-methylpentanoate => (S)-3-methyl-2-oxopentanoate + H2O [RHEA:27694]
  Cofactors: [2Fe-2S] cluster, Mg(2+)
  Evidence for the pathway: by sequence model
